Curated chemical-gene interactions, Comparative Toxicogenomics Database
Organism: Sus scrofa

The compound results in decreased activity of protein:
- CAT (PMID 11039594)

Compound: Cephaloridine (MeSH D002509)
